Benztropine
organism not stated, Comparative Toxicogenomics Database, MeSH D001590

Benztropine analog binds to protein:
- SLC6A3 (PMID 17879975)
